Reaction: S-adenosyl-L-homocysteine + H(+) + kaempferide = (S)-S-adenosyl-L-methionine + kaempferol
Mass and charge balanced.
Compounds:
- S-adenosyl-L-homocysteine (MNXM1102167; chebi:57856), C14H20N6O5S, charge 0, SMILES NC1=NC=NC2=C1N=CN2[C@@H]1O[C@H](CSCC[C@H]([NH3+])C(=O)[O-])[C@@H](O)[C@H]1O
- H(+) (MNXM1; mnx:PROTON), H, charge 1, SMILES [H+]
- kaempferide (MNXM4628; chebi:58925), C16H11O6, charge -1, SMILES COC1=CC=C(C2=C([O-])C(=O)C3=C(C=C(O)C=C3O)O2)C=C1
- (S)-S-adenosyl-L-methionine (MNXM1363766; chebi:142094), C15H23N6O5S, charge 1, SMILES C[S@@+](CC[C@H]([NH3+])C(=O)[O-])C[C@H]1O[C@@H](N2C=NC3=C2N=CN=C3N)[C@H](O)[C@@H]1O
- kaempferol (MNXM1672; chebi:58573), C15H9O6, charge -1, SMILES O=C1C([O-])=C(C2=CC=C(O)C=C2)OC2=C1C(O)=CC(O)=C2

The same reaction in each source database:
- SABIO-RK: S-Adenosyl-L-methionine + Kaempferol = S-Adenosyl-L-homocysteine + Kaempferide

Names: kaempferol 4'-O-methyltransferase
EC numbers: 2.1.1.155 (kaempferol 4'-O-methyltransferase)
Source identifiers: SABIO-RK 6382
MetaNetX MNXR195984
